Organism: Bacillus subtilis 168
Source: SubtiWiki

Genes in order:
1. menB (BSU_30800): naphthoate synthase
2. menE (BSU_30790): o-succinylbenzoate-CoA ligase
3. menC (BSU_30780): O-succinylbenzoate synthase

Sigma factor: sigA

Operon: menB to menC operon
